Ganglioside GalNAc-GD1a(d20:0)

SwissLipids class SLM:000758420.
Synonyms: N-acetyl-beta-D-galactosaminyl-(1->4)-[N-acetyl-alpha-neuraminosyl-(2->3)]-beta-D-galactosyl-(1->3)-N-acetyl-beta-D-galactosaminyl-(1->4)-[N-acetyl-alpha-neuraminosyl-(2->3)]-beta-D-galactosyl-(1->4)-beta-D-glucosyl-(1<->1')-ceramide(d20:0)(2-)
Parent class: ganglioside GalNAc-GD1a
Formula: C77H130N5O44R
SMILES: [C@@]1(O[C@H]2[C@H]([C@H](O[C@H]([C@@H]2O)O[C@@H]3[C@H](O[C@@H](OC[C@@H]([C@@H](CCCCCCCCCCCCCCCCC)O)NC(=O)*)[C@@H]([C@H]3O)O)CO)CO)O[C@H]4[C@@H]([C@H]([C@@H](O)[C@H](O4)CO)O[C@@H]5O[C@@H]([C@@H]([C@@H]([C@H]5O)O[C@]6(O[C@]([C@@H]([C@H](C6)O)NC(C)=O)([C@@H]([C@@H](CO)O)O)[H])C([O-])=O)O[C@H]7[C@@H]([C@H]([C@@H](O)[C@H](O7)CO)O)NC(C)=O)CO)NC(C)=O)(O[C@]([C@H](NC(=O)C)[C@H](C1)O)([C@@H]([C@H](O)CO)O)[H])C([O-])=O
ChEBI: CHEBI:141801
Lipid structures in the class: 85